The Major Facilitator Superfamily (MFS) (TC 2.A.1) (part 3 of 15)

Transporter Classification Database family. Class 2: Electrochemical Potential-driven Transporters; subclass 2.A: Porters (uniporters, symporters, antiporters). Superfamily: Major Facilitator (MFS) Superfamily. 1028 transport systems.

2.A.1.1.120  Major myo-inositol transporter, IolT1, of 456 aas (Kröger et al. 2010).
Example: IolT1 of Samonella enterica [Proteobacteria]
Substrates: myo-inositol
Protein: E1WAV3 - Myo-inositol transport - Salmonella typhimurium (strain SL1344) - 11 TMS

2.A.1.1.121  Minor myo-inositol transporter, IolT2, of 478 aas (Kröger et al. 2010).
Example: IolT2 of Salmonella enterica [Proteobacteria]
Substrates: myo-inositol
Protein: E1WAV4 - Myo-inositol transport - Salmonella typhimurium (strain SL1344) - 12 TMS

2.A.1.1.122  Sorbitol (glucitol):H+ co-transporter, SOT2 (Km for sorbitol of 0.81 mM) of 491 aas and 12 TMSs (Gao et al. 2003). SOT2 of Prunus cerasus is mainly expressed only early in fruit development and not in leaves (Gao et al. 2003).
Example: SOT2 of Pyrus pyrifolia (Chinese pear) (Pyrus serotina) [Plants]
Substrates: glucitol
Protein: AGG19156.1 - sorbitol transporter - Pyrus pyrifolia - 11 TMS

2.A.1.1.123  Sorbitol (D-Glucitol):H+ co-transporter, SOT1 (Km for sorbitol of 0.64 mM) of 509 aas and 12 TMSs (Gao et al. 2003). SOT1 of P. cerasus is expressed throughout fruit development, but especially when growth and sorbitol accumulation rates are highest. In leaves, PcSOT1 expression is highest in young, expanding tissues, but substantially less in mature leaves (Gao et al. 2003).
Example: SOT1 of Prunus salicina [Plants]
Substrates: glucitol
Protein: AIU41385.1 - sorbitol transporter 1 - Prunus salicina - 11 TMS

2.A.1.1.124  The high affinity sugar:H+ symporter (sugar uptake) porter of 514 aas and 12 TMSs, STP10. It transports glucose, galactose and mannose, and is therefore a hexose transporter (Rottmann et al. 2016). The 2.4 Å structure with glucose bound has been solved, explaining high affinity sugar recognition (Paulsen et al. 2019). The results suggest a proton donor/acceptor pair that links sugar transport to proton translocation. It contains a Lid domain, conserved in all sugar transport proteins, that locks the mobile transmembrane domains through a disulfide bridge, and creates a protected environment which allows efficient coupling of the proton gradient to drive sugar uptake (Paulsen et al. 2019).
Example: STP10 of Arabidopsis thaliana
Substrates: glucose, galactose, mannose, hexose
Protein: STP10 (Q9LT15) - Sugar transport protein 10 - Arabidopsis thaliana (Mouse-ear cress) - 11 TMS - Membrane / Multi-pass membrane protein
Structures: 6H7D

2.A.1.1.125  Glycerol:H+ symporter of 530 aas and 12 TMSs, GT1. It is essnetial for the glycerol repression of the alcohol oxidase 1 (AOX1 gene (Zhan et al. 2016), and plays a role in glycerol and methanol metabolism in Pichia pastoris (Li et al. 2017). .
Example: GT1 of Komagataella pastoris (Yeast) (Pichia pastoris)
Substrates: glycerol
Protein: C4QVV9 - Glycerol proton symporter of the plasma membrane, subject to glucose-induced inactivation - Komagataella pastoris (strain GS115 / ATCC 20864) (Yeast) - 12 TMS

2.A.1.1.126  Myo inositol uptake porter of 574 aas and 12 TMSs, Fst1. Also takes up the polyketide mycotoxin produced by Fusarium verticillioides during the colonization of maize kernels, Fumonisin B1 (FB1). The activity was demonstrated with the orthologue in Weissella verticillioides (Niu et al. 2016).
Example: Fst1 of Weissella confusa
Substrates: myo-inositol
Protein: A8DCT2 - Putative sugar transporter - Gibberella moniliformis (Maize ear and stalk rot fungus) - 12 TMS

2.A.1.1.127  Hexose:proton symporter of 525 aas and 12 TMSs, Hxt5. Takes up D-glucose, D-fructose, D-xylose, D-mannose, D-galactose with decreasing affinity in this order (Rani et al. 2016).
Example: Hxt5 of Piriformospora indica
Substrates: hexose
Protein: G4TIR7 - Related to hexose transporter protein - Piriformospora indica (strain DSM 11827) - 12 TMS

2.A.1.1.128  Facilitative (Na+-independent) glucose-specific transporter (Km = 3 mM) of 486 aas and 12 TMSs, HT1; inhibited by cytochalasin B and localized to the midgut (Price et al. 2007).
Example: HT1 of Nilaparvata lugens (Brown planthopper)
Substrates: glucose
Protein: A5Y0C3 - Facilitative hexose transporter 1 - Nilaparvata lugens (Brown planthopper) - 12 TMS

2.A.1.1.129  High-capacity facilitative transporter for trehalose, TRET1, required to induce anhydrobiosis. Anhydrobiotic larvae can survive almost complete dehydration. Does not transport maltose, sucrose or lactose. Transports trehalose synthesized in the fat body and incorporates trehalose into other tissues that require a carbon source, thereby regulating trehalose levels in the hemolymph (Kikawada et al. 2007; Kanamori et al. 2010). 70% identical to the Drosophila homologue, TC# 2.a.1.1.99.
Example: TRET1 of Polypedilum vanderplanki (Sleeping chironomid)
Substrates: alpha,alpha-trehalose
Protein: Tret1 (A5LGM7) - Facilitated trehalose transporter Tret1 - Polypedilum vanderplanki (Sleeping chironomid midge) - 12 TMS - Cell membrane / Multi-pass membrane protein

2.A.1.1.130  Glucose transporter 1, GLUT1 or Slc2A1 of 491 aas and 12 TMSs. Expression occurs in the mesodermal region of Xenopus embryos, especially in the dorsal blastopore lip at the gastrula stage. It is an important player during gastrulation cell movement (Suzawa et al. 2007). This system is required for hepatocellular carcinoma proliferation and metastasis (Fang et al. 2021).
Example: GLUT1 of Xenopus laevis (African clawed frog)
Substrates: glucose
Protein: slc2a1.L (Q63ZP5) - LOC494763 protein - Xenopus laevis (African clawed frog) - 12 TMS

2.A.1.1.131  Myo-inositol-specific uptake transporter, ITR1 of 509 aas and 12 TMSs. The Km for myo-inositol is about 1 mM; glucose and other inositols are apparently not transported (Cushion et al. 2016).
Example: ITR1 of Pneumocystis carinii
Substrates: myo-inositol, myo-inositol
Protein: AIU34725.1 - myo-inositol transporter 1, partial - Pneumocystis carinii - 11 TMS

2.A.1.1.132  Bloom1 of 524 aas and 12 TMSs in a 6 + 6 arrangement. Mutations in the encoding gene give rise to shiny soybean seads with increased amounts of oil (Zhang et al. 2018). This protein is 50% identical to the sorbitol transporter of Prunus salicina (TC# 2.A.1.1.123).
Example: Bloom1 of Glycine max (Soybean) (Glycine hispida) (Glycine soja)
Protein: LOC100815073 (I1M280) - Uncharacterized protein - Glycine max (Soybean) - 12 TMS

2.A.1.1.133  Facilitative glucose transporter, GLUT2 of 503 aas and 12 TMSs. Evidence suggests that the blunt snout bream is able to regulate its ability to metabolize glucose by improving GLUT2, GK, and PK expression levels (Liang et al. 2018). The ortholog in grass carp (Ctenopharyngodon idellus) is exactly the same size and 98% identical throughout its length. It is found in the anterior and mid intestine as well as the liver (Liang et al. 2020).
Example: GLUT2 of Megalobrama amblycephala (Chinese blunt snout bream) (Brema carp)
Substrates: D-glucopyranose
Protein: N0A4A7 - Glucose transporter 2 - Megalobrama amblycephala (Chinese blunt snout bream) - 11 TMS

2.A.1.1.134  Sugar (mannose, fructose, glucose, galactose xylose) transporter of 521 aas and 12 TMSs, STP2 (Liu et al. 2018).
Example: STP2 of Manihot esculenta (Cassava) (Jatropha manihot)
Substrates: monosaccharide, xylose, glucose, galactose, mannose, fructose
Protein: OAY61114.1 - hypothetical protein MANES_01G164600 - Manihot esculenta - 12 TMS

2.A.1.1.135  Galactose-specific uptake porter of 515 aas and 12 TMSs, STP16 (Liu et al. 2018).
Example: STP16 of Manihot esculenta (Cassava) (Jatropha manihot)
Substrates: galactose
Protein: OAY27969.1 - hypothetical protein MANES_15G030700 - Manihot esculenta - 11 TMS

2.A.1.1.136  Monosaccharide uptake porter of 529 aas and 12 TMSs, STP7. Transports mannose, galactose, glucose and fructose, but not xylose (Liu et al. 2018).
Example: STP7 of Manihot esculenta (Cassava) (Jatropha manihot)
Substrates: D-glucopyranose, galactose, mannose, fructose
Protein: OAY55788.1 - hypothetical protein MANES_03G180400 - Manihot esculenta - 12 TMS

2.A.1.1.137  Glycerol:H+ symporter,WaStl1, of 561 aas and 12 TMSs. WaStl1 is a concentrative glycerol-H+ symporter with twice the affinity of S. cerevisiae. It is repressed by glucose and derepressed/induced by glycerol. This yeast, aerobically growing on glycerol, was found to produce ethanol, providing a redox escape to compensate the redox imbalance at the level of cyanide-resistant respiration (CRR) and glycerol 3P shuttle (da Cunha et al. 2019).
Example: Glycerol porter of Wickerhamomyces anomalus
Substrates: glycerol
Protein: AKU75155.2 - glycerol symporter - Wickerhamomyces anomalus - 12 TMS

2.A.1.1.138  Maltose permease, HPMAL2, of 582 aas and 12 TMSs in a 1 + 5 + 6 TMS arrangement. Expression of both of the adjacent HPMAL1 and HPMAL2 genes is coordinately regulated, repressed by glucose, and induced by maltose (Viigand et al. 2005).
Example: MAL2 of Pichia angusta (Yeast) (Hansenula polymorpha)
Substrates: maltose
Protein: Q32SL4 - Maltose permease - Pichia angusta (Yeast) - 11 TMS

2.A.1.1.139  Glut3 or Slc2a3a of 541 aas and 12 TMSs. Transcript analysis of zebrafish GLUT3 genes, slc2a3a and slc2a3b, have define overlapping as well as distinct expression domains in the central nervous system (Lechermeier et al. 2019).
Example: Glut3 of Danio rerio
Substrates: D-glucopyranose
Protein: slc2a3a (Q6DFZ5) - Solute carrier family 2 member 3a - Danio rerio (Zebrafish) - 12 TMS

2.A.1.1.140  Cellodextrin transporter, CtA or CDT-1, of 535 aas and 12 TMSs. It transports cellobiose, cellotriose, cellotetraose and cellopeptaose, and its synthesis is induced by degradation products of cellulose (Lin et al., Feb. 2020, Identification and Characterization of a Cellodextrin Transporter in Aspergillus niger). It is 37% identical to the N crassa protein of the same specificity (TC# 2.A.1.1.82).
Example: CtA of Aspergillus niger
Protein: A2R0P0 - Aspergillus niger contig An12c0330, genomic contig - Aspergillus niger (strain CBS 513.88 / FGSC A1513) - 12 TMS

2.A.1.1.141  Lactose permease of 533 aas and 12 TMSs; 45% identical to 2.A.1.1.140 (Havukainen et al. 2020).
Example: Lactose permease of Aspergillus nidulans
Substrates: alpha-lactose
Protein: ACV04919 - ACV04919.1 lactose permease - Aspergillus nidulans - 12 TMS

2.A.1.1.142  MFS-type cellodextrin transporter, CdtG, of 538 aas and 12 TMSs (Havukainen et al. 2020).
Example: CdtG of Penicillium sp. 2HH
Substrates: cellodextrin
Protein: KAF7736475.1 - MFS-type cellodextrin transporter CdtG - Penicillium sp. 2HH - 12 TMS

2.A.1.1.144  Facilitative glucose transporter 4, GLUT4, of 505 aas and 12 TMSs. MaGLUT4 is mainly distributed in muscle. Changes in the insulin, mRNA, and protein levels of MaGUT4 lagged far behind changes in blood glucose levels. This delay in insulin level changes and GLUT4 activation might be the reason for glucose intolerance of this fish species (Liang et al. 2020).
Example: GLUT4 of Megalobrama amblycephala (Chinese blunt snout bream) (Brema carp)
Protein: QLE11221 - QLE11221.1 facilitative glucose transporter 4 - Megalobrama amblycephala - 12 TMS

2.A.1.1.145  Plant MFS porter of 521 aas and 12 TMSs. This system affects nutrient minerals concentrations in wheat grains and showed a pleiotropic effect on Ca2+, K+, Mg2+, Mn2+, and Sulfur (Alomari et al. 2021). In view of its association with sugar uptake porters, we suggest that it is a sugar transporter, and sugar uptake increases the energy of the grains so as to stimulate elemental ion uptake.
Example: MFS porter of Triticum aestivum (bread wheat)
Protein: KAF6995428.1 - hypothetical protein CFC21_011931 - Triticum aestivum - 12 TMS

2.A.1.1.146  MFS-type sugar/inositol transporter of 510 aas and 12 TMSs. An orthologous system has been shown to be a highly specific L-arabinose transporter from Trichoderma reesei (Havukainen et al. 2021). Considering the high affinity for L-arabinose and low inhibition by D-glucose or D-xylose, Trire2_104072 could serve as a good candidate for improving the existing pentose-utilizing yeast strains (Havukainen et al. 2021).
Example: L-Arabinose transporter of Penicillium sp.
Substrates: L-arabinopyranose
Protein: KAF7729289.1 - MFS-type Sugar/inositol transporter - Penicillium sp. RFL-2021a - 12 TMS

2.A.1.1.147  MFS glucose transporter, Mfs1, of 550 aas and 12 TMSs. It is required for sugar transport, oxidative stress resistance, and pathogenicity of Colletotrichum gloeosporioides in Hevea brasiliensis (Liu et al. 2021). C. gloeosporioides is the causal agent of anthracnose in various plant species.
Example: Mfs1 of Colletotrichum gloeosporioides
Substrates: D-glucopyranose
Protein: KAF3810279.1 - MFS glucose transporter mfs1 - Colletotrichum gloeosporioides - 12 TMS

2.A.1.1.148  Glucose transporter 1, GLUT1, of 500 aas and 12 TMSs. EgGLUT1 Is crucial for the viability of Echinococcus granulosus sensu stricto metacestode and may be a new therapeutic target (Amahong et al. 2021).
Example: GLUT1 of Echinococcus granulosus
Substrates: D-glucopyranose
Protein: QTT61014.1 - glucose transporter 1 - Echinococcus granulosus - 12 TMS

2.A.1.1.149  High affinity hexose transporter, HxtA of 531 aas and 12 TMSs. HxtA is induced in vegetative hyphae upon starvation and in ascogenous hyphae during cleistothecium formation (Wei et al. 2004).
Example: HxtA of Emericella nidulans (Aspergillus nidulans)
Substrates: hexose
Protein: Q874U9 - High-affinity hexose transporter - Emericella nidulans - 12 TMS - Membrane / Multi-pass membrane protein

2.A.1.1.150  Hexose transporter-like protein, GCR1, of 541 aas and 12 TMSs. Substrates include glucose, mannose and fructose. It functions in catabolite repression (as does Snf3p in S. cerevisiae (TC# 2.A.1.1.18)) of peroxisome biogenesis and of peroxisomal enzymes (Stasyk et al. 2004).
Example: GCR1 of Ogataea polymorpha (Hansenula polymorpha)
Substrates: glucose, D-glucopyranose, D-mannopyranose, keto-D-fructose
Protein: AAR88143.1 - hexose transporter-like GCR1 - Ogataea polymorpha - 12 TMS

2.A.1.1.151  Facilitated trehalose transporter, Tret1-like, of 485 aas and 12 TMSs in a 6 + 6 TMS arrangement. Trehalose is the main blood sugar in insects and plays an important role in energy metabolism and stress resistance. Plutella xylostella (L.) is an agricultural pest worldwide. Tret1-like was cloned, knoched out and studied (Zhou et al. 2022). It was found that expression of the gene encoding PxTret1-like was affected by ambient temperature. A knockout mutation of PxTret1-like was generated, and the trehalose content and trehalase activity of the mutant increased at different developmental stages. The trehalose content increased in the fat body of the fourth-instar and decreased in the hemolymph. There was no significant change in glucose in the fat body and hemolymph. Mutant deletion strains of P. xylostella showed a significantly reduced survival rate, fecundity and ability to withstand extreme temperatures. Thus, PxTret1-like could affect the development, reproduction and temperature adaptability of P. xylostella by regulating the trehalose content in the fat body and hemolymph (Zhou et al. 2022).
Example: Tret1-like transporter of Plutella xylostella
Substrates: alpha,alpha-trehalose
Protein: XP_048487250.1 - facilitated trehalose transporter Tret1-like - Plutella xylostella - 12 TMS

2.A.1.1.152  INT7 of 504 aas and 12 TMSs in a 6 + 6 TMS pattern. There are nine INT homologues in Populus trichocarpa, all presumed to transport inositor, and they are involved in stress responses (Zhang et al. 2023).
Example: INT7 of Populus alba x Populus glandulosa
Substrates: inositol
Protein: QZB02254.1 - INT7 - Populus alba x Populus glandulosa - 12 TMS

2.A.1.1.153  Sugar transporter of 529 aas and 12 TMSs.
Example: Sugar transporter of Planoprotostelium fungivorum
Protein: PRP86522.1 - Sugar transporter family protein - Planoprotostelium fungivorum - 12 TMS

2.A.1.1.154  Solute carrier family 2, facilitated glucose transporter member 8 of 509 aas and 12 TMSs. Symbiotic cnidarians such as corals and anemones form highly productive and biodiverse coral reef ecosystems in nutrient-poor ocean environments, a phenomenon known as Darwin's paradox (Cui et al. 2023). Using the sea anemone Aiptasia, we show that during symbiosis, the increased availability of glucose and the presence of the algae jointly induce the coordinated up-regulation and relocalization of glucose and ammonium transporters. These molecular responses are critical to support symbiont functioning and organism-wide nitrogen assimilation through glutamine synthetase/glutamate synthase-mediated amino acid biosynthesis (Cui et al. 2023).
Example: Glucose transporter of Exaiptasia diaphana
Substrates: glucose
Protein: KXJ23301.1 - Solute carrier family 2, facilitated glucose transporter member 8 - Exaiptasia diaphana - 12 TMS

2.A.1.1.155  Sugar transporter ERD6-like 4 of 496 aas and 12 TMSs. Vacuolar sugar transporter EARLY RESPONSE TO DEHYDRATION 6-LIKE4 affects fructose signaling and plant growth (Khan et al. 2023).
Example: ERD6-like 4 of Triticum aestivum
Substrates: fructose
Protein: XP_044377469.1 - sugar transporter ERD6-like 4 - Triticum aestivum - 12 TMS

2.A.1.1.156  Mannosyltransferase with 3 C-terminal TMSs in a 2 + 1 TMS arrangement. It is involved in N-Glycan biosynthesis and displays an unexpected minimal cellulose-synthase-like fold (Gandini et al. 2020).
Example: MT of Pyrobaculum calidifontis
Protein: PCAL_RS01875 (A3MT16) - Major facilitator superfamily MFS_1 - Pyrobaculum calidifontis (strain JCM 11548 / VA1) - 12 TMS

2.A.1.1.157  Putative sugar uptake transporter of 456 aas and 18 TMSs in a 6 + 6 + 6 TMS arrangement. This protein has an N-terminal 6 TMSs that are not related to the MFS transporters, but the last 12 TMSs are homologous to members of MFS family 2.A.1.1. The N-terminal 6 TMSs are not related to sequences of the MFS but are homologous to members of the
Example: MFS transporter of Alistipes sp. HGB5
Protein: E4M9Z2 - Transporter, major facilitator family protein - Alistipes sp. HGB5 - 18 TMS - Membrane / Multi-pass membrane protein

2.A.1.1.158  Plastid glucose transporter 2, pGlcT2, of 493 aas and 12 TMSs. pGlcT2-GFP localized to the chloroplast envelope and is mainly produced in seedlings and in the rosette centers of mature Arabidopsis plants. Therefore, pGlcT2 acts as a glucose importer that can limit cytosolic glucose availability in developing pGlcT2-overexpressing seedlings (Valifard et al. 2023). Possibly pGlcT2 contributes to a release of glucose derived from starch mobilization late in the light phase.
Example: pGlcT2 of Arabidopsis thaliana
Substrates: glucose
Protein: At1g67300 (Q9FYG3) - Probable plastidic glucose transporter 2 - Arabidopsis thaliana (Mouse-ear cress) - 12 TMS - Plastid / Multi-pass membrane protein

2.A.1.1.159  Solute carrier family 2, facilitated glucose transporter member 1a, Glut1 of 488 aas and 12 TMSs. Bisphenol S inhibits Glucose Transporter 1, leading to ATP excitotoxicity in the Zebrafish brain (Wang et al. 2024).
Example: GLUT1 of Danio rerio
Substrates: glucose
Protein: NP_001034897.1 - solute carrier family 2, facilitated glucose transporter member 1a - Danio rerio - 12 TMS

2.A.1.1.160  L-Arabinose high specificity and affinity uptake transporter of 514 aas and 12 TMSs in a 6 + 6 TMS arrangement. The system has low affinity for D-xylose and almost no affinity for D-glucose. It has use for bioengineering purposes (Havukainen et al. 2021). Due to its high affinity for L-arabinose and low inhibition by D-glucose or D-xylose, Trire2_104072 (AraE) could serve as a good candidate for improving existing pentose-utilizing yeast strains.
Example: AraE of Tricoderma reesei
Substrates: L-arabinopyranose
Protein: ETS04871.1 - putative xylose permease - Trichoderma reesei RUT C-30 - 12 TMS

2.A.1.1.161  MstH of 540 aas and 12 TMSs. It is the major high-affinity glucose transporter with pleiotropic roles in carbon utilization regulation and citric acid production in Aspergillus niger (Bankaitis et al. 2025).
Example: MstH of Penicillium ucsense
Substrates: glucose
Protein: KAF7737207 - KAF7737207.1 MFS-type Sugar/inositol transporter - Penicillium ucsense - 12 TMS

2.A.1.1.162  
Protein: WP_455142338.1

2.A.1.1.403  MFS-type lactose/lcellobiose/cellotriose/cellodextrin transporter, LacpA or CdtG, of 538 aas and 12 TMSs (Havukainen et al. 2020).
Example: CdtG of Pennicilium sp 2HH [Eukaryota, Opisthokonta]
Substrates: cellodextrin, cellobiose, alpha-lactose, cellotriose

2.A.1.1.404  Facilitative glucose transporter 4, GLUT4, of 505 aas and 12 TMSs. MaGLUT4 is mainly distributed in muscle. Changes in the insulin, mRNA, and protein levels of MaGUT4 lagged far behind changes in blood glucose levels. This delay in insulin level changes and GLUT4 activation might be the reason for glucose intolerance of this fish species (Liang et al. 2020).
Example: 2.A.1.2: The Drug:H+ Antiporter-1 (12 Spanner) (DHA1) Family [Eukaryota, Opisthokonta, GLUT4 of Megalobrama amblycephala (Chinese blunt snout bream) (Brema carp)]
Substrates: glucose

Subfamily 2.A.1.2: The Drug:H+ Antiporter-1 (12 Spanner) (DHA1) Family

2.A.1.2.1  Pyridoxine, pyridoxal, pyridoxamine, amiloride:H+ cotransporter (Km (pyridoxine) = 22 μM) (Stolz et al., 2005). Also takes up thiamine (Vogl et al., 2008).
Example: Bsu1 (Car1) of Schizosaccharomyces pombe (P33532) [Yeast]
Substrates: hydron, thiamine(1+), amiloride, pyridoxal, pyridoxine
Protein: bsu1 (P33532) - Plasma membrane high-affinity import carrier for pyridoxine, pyridoxal, and pyridoxamine bsu1 - Schizosaccharomyces pombe (strain 972 / ATCC 24843) (Fission yeast) - 12 TMS - Membrane / Multi-pass membrane protein
PMIDs: 8246883, 11859360, 15701794
Pfam: PF07690

2.A.1.2.2  Cycloheximide:H+ antiporter
Example: CyhR of Candida maltosa [Yeast]
Substrates: hydron, cycloheximide, cycloheximide
Protein: CYHR (P32071) - Cycloheximide resistance protein - Candida maltosa (Yeast) - 12 TMS - Membrane / Multi-pass membrane protein
PMIDs: 1628836
Pfam: PF07690

2.A.1.2.3  Chloramphenicol:H+ antiporter, CmlA; Cmr; MdfA. Multidrug exporter that also catalyzes efflux of arabinose (but not xylose) and isopropyl β-thiogalactoside (Koita and Rao 2012).
Example: CmlA of Pseudomonas aeruginosa [Bacteria]
Substrates: hydron, chloramphenicol, arabinose
Protein: cmlA (P32482) - Chloramphenicol resistance protein - Pseudomonas aeruginosa - 12 TMS - Cell inner membrane / Multi-pass membrane protein
PMIDs: 1648560, 1658833
Pfam: PF07690

2.A.1.2.4  Tetracycline:H+ antiporter
Example: TetA of E. coli [Bacteria]
Substrates: hydron
Protein: tetA (P02982) - Tetracycline resistance protein, class A - Escherichia coli - 12 TMS - Cell inner membrane / Multi-pass membrane protein
PMIDs: 1312499, 6310527
Pfam: PF07690

2.A.1.2.5  Multidrug (14- and 15-membered macrolides, lincosamides, streptogramins, tetracyclines, daunomycin, ethidium bromide, etc.):H+ antiporter, LmrP. Two proton translocation pathways have been proposed (Bapna et al., 2007), but Schaedler and van Veen, 2010 have provided evidence that a flexible cation binding site in LmrP is associated with variable proton coupling. Basic residues R260 and K357 affect the conformational dynamics of LmrP (Wang and van Veen, 2012). Basic residues, R260 and K357 control the conformational dynamics of the protein (Wang and van Veen 2012). Also specifically catalyzes Ca2+:3H+ antiport with an affinity of 7 μM (Zhang et al. 2012). Two carboxylates (Asp-235 and Glu-327) are critical for Ca2+ binding. Protonation drives major conformational switches (Masureel et al. 2013). The system exhibits plasticity in proton interactions, which is a consequence of the flexibility in the location of key residues that are responsible for proton/multidrug antiport (Nair et al. 2016).
Example: LmrP of Lactococcus lactis [Gram-positive bacteria]
Substrates: ethidium bromide, hydron, pristinamycin IA, tetracycline, daunorubicin, macrolide
Protein: Q48658 - LmrP - Lactococcus lactis - 12 TMS - Cell inner membrane / Multi-pass membrane protein
Structures: 6T1Z
PMIDs: 7592810
Pfam: PF07690

2.A.1.2.6  (Benomyl, cycloheximide, methotrexate, fluconazole, etc.):H+ antiporter, CaMDR1 (Basso et al., 2010; Cannon et al., 1998). MDR1 catalyzes efflux of commonly used azoles. The central cytoplasmic loop is critical for MDR function, but does not impart substrate specificity (Mandal et al., 2012). The structural basis for polyspecificity of MDR MFS transporters, based on studies with Mdr1, is the extended capacity brought by residues located at the periphery of a binding core to accomodate compounds differing in size and type (Redhu et al. 2018). Each domain in the protein is arranged in a pseudo-symmetric fold of two tandems of 3-TMSs that alternatly expose the drug-binding site towards the inside or the outside of the yeast to promote drug binding and release. Sharma et al. 2022 provided information on these motifs by having screened a library of 64 drug transport-deficient mutants and their corresponding suppressors spontaneously addressing the deficiency. They found that five strains recovered the drug-resistance capacity by expressing CaMdr1 with a secondary mutation. The pairs of debilitating/rescuing residues are distributed either in the same TMS or 3-TMS repeat, at the hinge of 3-TMS repeat tandems, and between the N- and C-domains. Most of these mutants belong to different signature motifs, highlighting a mechanistic role and interplay thought to be conserved among MFS proteins. Results point to the specific role of TMS 11 in the interplay between the N- and C-domains in the inward- to outward-open conformational transition (Sharma et al. 2022).
Example: CaMDR1 of Candida albicans [Yeast]
Substrates: methotrexate, benomyl, cycloheximide, fluconazole, drug
Protein: MDR1 (P28873) - Benomyl/methotrexate resistance protein - Candida albicans (Yeast) - 11 TMS - Membrane / Multi-pass membrane protein
PMIDs: 2062311
Pfam: PF07690

2.A.1.2.7  Bicyclomycin, sulfathiazole, tetracycline, fosfomycin, acriflavin, etc.):H+ antiporter (Nishino and Yamaguchi 2001). Also exports L-cysteine (Yamada et al., 2006).
Example: Bcr of E. coli [Gram-negative bacteria]
Substrates: 3,6-diamino-10-methylacridinium chloride, L-cysteine, sulfathiazole, fosfomycin, tetracycline, bicozamycin
Protein: bcr (P28246) - Bicyclomycin resistance protein - Escherichia coli (strain K12) - 12 TMS - Cell inner membrane / Multi-pass membrane protein
PMIDs: 8486276, 9278503, 16738553, 2694948, 15919996
Pfam: PF07690

2.A.1.2.8  (Spermidine; fluoroquinolones, acriflavin, chloramphenicol, ethidium bromide, etc.):H+ antiporter (Woolridge et al. 1997).
Example: Blt of Bacillus subtilis [Gram-positive bacteria]
Substrates: 3,6-diamino-10-methylacridinium chloride, ethidium bromide, hydron, spermidine, chloramphenicol, fluoroquinolone antibiotic
Protein: blt (P39843) - Multidrug resistance protein 2 - Bacillus subtilis (strain 168) - 12 TMS - Cell membrane / Multi-pass membrane protein
PMIDs: 7608059, 8969508, 9384377
Pfam: PF07690

2.A.1.2.9  (Hydrophobic uncoupler e.g., CCCP, benzalkonium, SDS and other drugs):H+ antiporter, EmrD (Nishino and Yamaguchi 2001). The 3-d structure (3.5 Å resolution) has been determined (Yin et al., 2006). conformational dynamics studies have revealed details of the transport pathway and some motions of EmrD at an atomic level (Baker et al. 2012). Probably exports arabinose but not xylose (Koita and Rao 2012).
Example: EmrD of E. coli [Gram-negative bacteria]
Substrates: benzalkonium chloride, sodium dodecyl sulfate, hydron, CCCP
Protein: emrD (P31442) - Multidrug resistance protein D - Escherichia coli (strain K12) - 12 TMS - Cell inner membrane / Multi-pass membrane protein
Structures: 2GFP
PMIDs: 8240355, 7686882, 9278503, 16738553, 15919996
Pfam: PF07690

2.A.1.2.10  Quinolone (and other drug):H+ antiporter, NorA. Many synthetic inhibitors have been identified (Bhaskar et al. 2016). 1,8-Naphthyridines sulfonamides and pyrazolo[4,3-c][1,2]benzothiazine 5,5-dioxide derivatives are NorA efflux pump inhibitors (Oliveira-Tintino et al. 2021). NorA transports various small molecules including hydrophilic fluoroquinolone antibiotics across the cell membrane, and NorA is inhibited by a structurally diverse set of small molecule inhibitors as well, indicating highly promiscuous ligand/inhibitor recognition. NorA's substrate binding site, encompassing residues aiding ligand recognition based on chemical nature, facilitates the recognition of chemically diverse ligands (Işık and Serçinoğlu 2025).
Example: NorA of Staphylococcus aureus (P0A0J7) [Bacteria]
Substrates: hydron, diterpene, fluoroquinolone antibiotic, quinolone
Protein: norA (P0A0J7) - Quinolone resistance protein NorA - Staphylococcus aureus - 12 TMS - Cell membrane / Multi-pass membrane protein
PMIDs: 2174864, 2173911
Pfam: PF07690

2.A.1.2.11  Monoamine transporter; drug (doxorubicin, ethidium bromide-6-G):H+ antiporter
Example: VMAT1 of Rattus norvegicus [Animals]
Substrates: hydron, monoamine molecular messenger, doxorubicin
Protein: Slc18a1 (Q01818) - Chromaffin granule amine transporter - Rattus norvegicus (Rat) - 12 TMS - Cytoplasmic vesicle membrane / Multi-pass membrane protein
PMIDs: 1505023
Pfam: PF07690

2.A.1.2.12  Chromaffin granule monoamine (and drug) transporter, VAT1. It is involved in the transport of biogenic monoamines such as serotonin from the cytoplasm into the secretory vesicles of neuroendocrine and endocrine cells (Essand et al. 2005). It is strongly inhibited by reserpine, and to a lesser extent by ketanserin and fenfluramine, but not by tetrabenazine (Erickson et al. 1996). Fine-tuning novel monoamine reuptake inhibitor selectivities has been acieved through manipulation of inhibitor stereochemistry (chirality) (Kalaba et al. 2023).
Example: SLC18A1 of Homo sapiens [Animals]
Substrates: serotonin(1+), monoamine molecular messenger, drug
Protein: SLC18A1 (P54219) - Chromaffin granule amine transporter - Homo sapiens (Human) - 12 TMS - Cytoplasmic vesicle membrane / Multi-pass membrane protein
OMIM: 193002
PMIDs: 8643547
Pfam: PF07690

2.A.1.2.13  Vesicular acetylcholine:H+ antiporter, UNC-17/VAChT. Mutants grow slowly and are uncoordinated, but the defects can be corrected by mutation of two interacting monotopic protein, synaptobrevin-1/SNB-1 (109 aas and 1 C-terminal TMS; Sandoval et al. 2006) and SUP-1 (103 aas and 1 C-terminal TMS (Mathews et al. 2012).
Example: Unc17 of Caenorhabditis elegans [Animals]
Substrates: acetylcholine, acetylcholine
Protein: unc-17 (P34711) - Vesicular acetylcholine transporter unc-17 - Caenorhabditis elegans - 11 TMS - Membrane / Multi-pass membrane protein
PMIDs: 8342028, 8057385, 9851916
Pfam: PF07690

2.A.1.2.14  Putative arabinose efflux porter, AraJ.
Example: AraJ of E. coli [Bacteria]
Substrates: arabinose, L-arabinopyranose
Protein: araJ (P23910) - Putative transporter AraJ - Escherichia coli (strain K12) - 12 TMS - Cell inner membrane / Multi-pass membrane protein
PMIDs: 1744033, 9278503, 16738553, 15919996
Pfam: PF07690

2.A.1.2.15  Arabinose (but not xylose) and isopropyl β-D-thio-galactopyranoside:H+ antiporter, YdeA (Koita and Rao 2012). Overexpression of the gene for YdeA allows export of Lacto-N-triose (LNT II) and lacto-N-tetraose (LNT), human milk oligosaccharides (Sugita and Koketsu 2022).
Example: YdeA of E. coli [Bacteria]
Substrates: hydron, oligosaccharide, beta-D-Gal-(1->3)-beta-D-GlcNAc-(1->3)-beta-D-Gal-(1->4)-D-Glc, arabinose
Protein: sotB (P31122) - Sugar efflux transporter - Escherichia coli (strain K12) - 12 TMS - Cell inner membrane / Multi-pass membrane protein
Structures: 6KKI, 6KKJ, 6KKK, 6KKL
PMIDs: 9097039, 9278503, 16738553, 8383113, 10094697, 10438792, 15919996
Pfam: PF07690

2.A.1.2.16  Polyamines (spermine, spermidine, putrescine); paraquat; methylglyoxal bis(guanylhydrazone):H+ antiporter (in the plasma membrane) (activated by phosphorylation) (Uemura et al., 2005)
Example: TPO1 (YLL028w) of Saccharomyces cerevisiae [Yeast]
Substrates: hydron, paraquat, spermidine, spermine, putrescine, mitoguazone
Protein: TPO1 (Q07824) - Polyamine transporter 1 - Saccharomyces cerevisiae (strain ATCC 204508 / S288c) (Baker's yeast) - 12 TMS - Cell membrane / Multi-pass membrane protein
PMIDs: 9169871, 9920864, 11171066, 11470516, 11875433, 12524434, 12562762, 14562095, 14562106, 13679573, 15066780, 15637075, 16847258, 17362938, 17330950, 18407956
Pfam: PF07690

2.A.1.2.17  Fluconazole:H+ antiporter
Example: Flr1 of Saccharomyces cerevisiae [Yeast]
Substrates: hydron, fluconazole
Protein: FLR1 (P38124) - Fluconazole resistance protein 1 - Saccharomyces cerevisiae (strain ATCC 204508 / S288c) (Baker's yeast) - 12 TMS - Membrane / Multi-pass membrane protein
PMIDs: 7813418, 9235926
Pfam: PF07690

2.A.1.2.18  Lactose and melibiose (>>IPTG) efflux pump, SotB
Example: SotB of Erwinia chrysanthemi [Bacteria]
Substrates: isopropyl beta-D-thiogalactopyranoside, melibiose, alpha-lactose
Protein: sotB (Q9S3J9) - Sugar efflux transporter B - Dickeya chrysanthemi (Pectobacterium chrysanthemi) (Erwinia chrysanthemi) - 12 TMS - Cell inner membrane / Multi-pass membrane protein
PMIDs: 10671456
Pfam: PF07690

2.A.1.2.19  The multidrug (chloramphenicol, tetracycline, norfloxacin, doxorubicin, trimethoprim, acriflavin, ethidium bromide, tetraphenylphosphonium, TPP, benzalkonium, ciprofloxacin, thiamphenicol, IPTG) resistance exporter, MdfA (catalyzes both electrogenic and electroneutral transport) (Adler and Bibi, 2004). Can function as a Na+ (K+)/H+ antiporter (Lewinson and Bibi 2001; Higgins, 2007). Is known to provide resistance to a wide variety of dissimilar toxic compounds, including neutral, cationic and zwitterionic substances. Crystals that diffracted to 3.4 Å resolution and belonged to the hexagonal space group P6122 have been obtained (Nagarathinam et al. 2017). For review of MdfA see Lewinson et al., 2006. The conformational switch accompanying transport is induced by the promiscuous binding of substrates and/or inhibitors to the binding pocket (Fluman et al., 2009). MdfA normally extrudes monovalent cationic drugs in exchange for a single proton, but it transports divalent cationic drugs poorly. It can be mutated to antiport a divalent cationic drug for 2 protons (Tirosh et al., 2012). Transporters acting across the inner and outer membranes have synergistic effects with each other, but transporters acting across the same membrane are usually additive but can be synergistic under special circumstances, owing to a bifurcation controlled by the barrier constant (Saha et al. 2020). Promiscuity in the geometry of electrostatic interactions between MdfA and cationic substrates has been demonstrated (Adler and Bibi 2005). With respect to ethidium bromide, the inner membrane transporter MdfA is synergistic to the TolC-dependent efflux across the outer membrane (Saha et al. 2020). The conformational behavior of MdfA in response to substrate binding has been studied (Bahrenberg et al. 2021). Overexpression of the gene for MdfA allows export of Lacto-N-triose (LNT II) and lacto-N-tetraose (LNT), human milk oligosaccharides (Sugita and Koketsu 2022). It may also export ectoine and hydroxyectoine (Czech et al. 2022).
Example: MdfA of E. coli (P0AEY8) [Bacteria]
Substrates: benzalkonium chloride, 3,6-diamino-10-methylacridinium chloride, ethidium bromide, tetraphenylphosphonium, ciprofloxacin, norfloxacin, trimethoprim, chloramphenicol, thiamphenicol, doxorubicin, tetracycline, isopropyl beta-D-thiogalactopyranoside, beta-D-Gal-(1->3)-beta-D-GlcNAc-(1->3)-beta-D-Gal-(1->4)-D-Glc
Protein: mdfA (P0AEY8) - Multidrug transporter MdfA - Escherichia coli (strain K12) - 12 TMS - Cell inner membrane / Multi-pass membrane protein
Structures: 4ZOW, 4ZP0, 4ZP2, 6EUQ, 6GV1, 6OOM, 6OOP, 6OOQ, 6VRZ, 6VS0, 6VS1, 6VS2
PMIDs: 8655497, 9079913, 8905232, 9278503, 16738553, 10022825, 15919996
Pfam: PF07690

2.A.1.2.20  Broad specificity MDR efflux pump, MdtG (YceE) (under SoxSR control) (Fàbrega et al., 2010). Confer resistance to fosfomycin, fluoroquinolone and many other drugs (Nishino and Yamaguchi 2001). It may also export ectoine and hydroxyectoine (Czech et al. 2022). Pyoverdine-antibiotic combination treatment enhances MDR resistance. Its efficacy and effects on resistance evolution in Escherichia coli has been reported (Vollenweider et al. 2024).
Example: MdtG of E. coli [Bacteria]
Substrates: fosfomycin, fluoroquinolone antibiotic
Protein: mdtG (P25744) - Multidrug resistance protein MdtG - Escherichia coli (strain K12) - 12 TMS - Cell inner membrane / Multi-pass membrane protein
PMIDs: 1537791, 8905232, 9278503, 16738553, 11566977
Pfam: PF07690

2.A.1.2.21  The norfloxacin/enoxacin resistance protein, MdtH or YceL (Nishino and Yamaguchi 2001).
Example: MdtH or YceL of E. coli (P69367) [Bacteria]
Substrates: enoxacin, norfloxacin
Protein: mdtH (P69367) - Multidrug resistance protein MdtH - Escherichia coli (strain K12) - 12 TMS - Cell inner membrane / Multi-pass membrane protein
PMIDs: 9111025, 8905232, 9278503, 16738553, 11566977, 15686558, 15919996
Pfam: PF07690

2.A.1.2.22  The multidrug resistance protein, YidY (Nishino and Yamaguchi 2001).
Example: YidY of E. coli [Bacteria]
Substrates: chloramphenicol, drug
Protein: mdtL (P31462) - Multidrug resistance protein MdtL - Escherichia coli (strain K12) - 12 TMS - Cell inner membrane / Multi-pass membrane protein
PMIDs: 7686882, 9278503, 16738553, 11566977, 15919996
Pfam: PF07690

2.A.1.2.23  The fructose-specific facilitator (uniporter), Ffz1 (Pina et al., 2004)
Example: Ffz1 of Zygosaccharomyces bailii (CAD56485) [Yeast]
Substrates: fructose, fructose
Protein: Q70WR7 - Fructose facilitator - Zygosaccharomyces bailii - 12 TMS - Membrane / Multi-pass membrane protein
PMIDs: 15256584
Pfam: PF07690